Ascorbate-Glutathione cycle

Source: MetaCrop pathway diagram (crop plants)
Compartment: plastid

Processes:
1. NADH + 2 monodehydroascorbate => NAD+ + 2 L-ascorbate
   catalysed by: monodehydroascorbate reductase (NADH) (EC 1.6.5.4)
2. H2O2 + 2 L-ascorbate => 2 H2O + 2 monodehydroascorbate
   catalysed by: L-ascorbate peroxidase (EC 1.11.1.11)
3. monodehydroascorbate => L-dehydroascorbate
4. 2 glutathione + L-dehydroascorbate => L-ascorbate + glutathione disulfide
   catalysed by: glutathione dehydrogenase (ascorbate) (EC 1.8.5.1)
5. NADP+ + 2 glutathione <=> NADPH + glutathione disulfide
   catalysed by: glutathione-disulfide reductase (EC 1.8.1.7)
